C21orf7: innate immunity interactions
Curated in InnateDB. Organism: Homo sapiens.

C21orf7 interacts with GPS2 (physical association). pull down, T cell, embryonic kidney cell line, PMID 16189514; affinity chromatography technology, PMID 16189514